Reaction: formaldehyde (MNXM1364673) + (R)-noradrenaline (MNXM31869) = 4,6,7-Trihydroxy-1,2,3,4-tetrahydroisoquinoline (MNXM151064) + H(+) (MNXM1) + H2O (WATER)
Mass and charge balanced.
Compounds:
- formaldehyde (MNXM1364673; chebi:16842), CH2O, charge 0, SMILES [H]C([H])=O
- (R)-noradrenaline (MNXM31869; chebi:72587), C8H12NO3, charge 1, SMILES [NH3+]C[C@H](O)C1=CC=C(O)C(O)=C1
- 4,6,7-Trihydroxy-1,2,3,4-tetrahydroisoquinoline (MNXM151064; chebi:173864), C9H11NO3, charge 0, SMILES OC1=CC2=C(C=C1O)C(O)CNC2
- H(+) (MNXM1; mnx:PROTON), H, charge 1, SMILES [H+]
- H2O (WATER; mnx:WATER), H2O, charge 0, SMILES [H]O[H]

The same reaction in each source database:
- BiGG: H2O H2O + 4,6,7-trihydroxy-1,2,3,4-tetrahydroisoquinoline = Formaldehyde + Norepinephrine
- VMH: Norepinephrine + formaldehyde => Water + 4,6,7-trihydroxy-1,2,3,4-tetrahydroisoquinoline

Names: RE2132

Source identifiers: BiGG RE2132C, VMH RE2132C
MetaNetX MNXR103619
